Network: deltaPCDH8/10/18/20 to Wnt signaling
KEGG network element N02003, Homo sapiens
Type: Reference

Definition
PCDH8/10/18/20 -> (GSK3B+APC+CSNK1A1) -| CTNNB -> (TCF/LEF+CBP)

Steps
1. PCDH8/10/18/20 (PCDH8, PCDH10, PCDH18, PCDH20) activates (GSK3B+APC+CSNK1A1) (GSK3B+(APC, APC2)+(CSNK1A1, CSNK1A1L)).
2. (GSK3B+APC+CSNK1A1) inhibits CTNNB (CTNNB1).
3. CTNNB activates (TCF/LEF+CBP) ((TCF7, TCF7L1, TCF7L2, LEF1)+(CREBBP, EP300)).

Genes
  PCDH8; protocadherin 8 (GeneID 5100)
  PCDH10; protocadherin 10 (GeneID 57575)
  PCDH18; protocadherin 18 (GeneID 54510)
  PCDH20; protocadherin 20 (GeneID 64881)
  GSK3B; glycogen synthase kinase 3 beta (GeneID 2932)
  APC; APC regulator of Wnt signaling pathway (GeneID 324)
  APC2; APC regulator of Wnt signaling pathway 2 (GeneID 10297)
  CSNK1A1; casein kinase 1 alpha 1 (GeneID 1452)
  CSNK1A1L; casein kinase 1 alpha 1 like (GeneID 122011)
  CTNNB1; catenin beta 1 (GeneID 1499)
  TCF7; transcription factor 7 (GeneID 6932)
  TCF7L1; transcription factor 7 like 1 (GeneID 83439)
  TCF7L2; transcription factor 7 like 2 (GeneID 6934)
  LEF1; lymphoid enhancer binding factor 1 (GeneID 51176)
  CREBBP; CREB binding lysine acetyltransferase (GeneID 1387)
  EP300; EP300 lysine acetyltransferase (GeneID 2033)

Network maps
  Cadherin signaling (nt06549)

Pathways
  Cadherin signaling (hsa04519)

References
  Pancho A et al. Protocadherins at the Crossroad of Signaling Pathways. Front Mol Neurosci 13:117 (2020) doi:10.3389/fnmol.2020.00117
  Kim SY et al. Non-clustered protocadherin. Cell Adh Migr 5:97-105 (2011) doi:10.4161/cam.5.2.14374
